MNXR202613: reaction in the MetaNetX namespace

Reaction: adenine + 2-deoxyribose 5-triphosphate = dATP + H2O
Mass and charge balanced.
Compounds:
- adenine (MNXM168; chebi:16708), C5H5N5, charge 0, SMILES NC1=C2N=CNC2=NC=N1
- 2-deoxyribose 5-triphosphate (MNXM91171; chebi:72943), C5H9O13P3, charge -4, SMILES O=P([O-])([O-])OP(=O)([O-])OP(=O)([O-])OC[C@H]1O[C@@H](O)C[C@@H]1O
- dATP (MNXM286; chebi:61404), C10H12N5O12P3, charge -4, SMILES NC1=NC=NC2=C1N=CN2[C@H]1C[C@H](O)[C@@H](COP(=O)([O-])OP(=O)([O-])OP(=O)([O-])[O-])O1
- H2O (WATER; mnx:WATER), H2O, charge 0, SMILES [H]O[H]

The same reaction in each source database:
- Rhea 77215: dATP + H2O = 2-deoxyribose 5-triphosphate + adenine
